A KEGG ortholog group

[Pathways]
- Virion - Ebolavirus, Lyssavirus and Morbillivirus (map03265)

[Functional classification]
- KEGG Orthology (KO) > Brite Hierarchies > Viral protein families > Viral proteins
- Viral proteins > -ssRNA viruses > Marburg marburgvirus

This ortholog is Marburgvirus membrane-associated protein VP24.
KEGG ortholog K27068
Symbol: VP24

[References]
- Bamberg S et al. VP24 of Marburg virus influences formation of infectious particles. J Virol 79:13421-33 (2005) doi:10.1128/JVI.79.21.13421-13433.2005
